A compound

## Properties
* Formula: C8H8O4. K
* Exact mass: 207.0060
* Mol weight: 207.24

The compound described above: 4-Methoxy potassium salicylate
KEGG compound C18346
Also called: 4MSK

## Cross-references
* PubChem: 124489020
* ChEBI: 81692
